Pathway figure: Proposed scheme for the role of male sex on energy metabolism in the diabetic kidney
Paper: Stable Isotope Labeling with Amino Acids (SILAC)-Based Proteomics of Primary Human Kidney Cells Reveals a Novel Link between Male Sex Hormones and Impaired Energy Metabolism in Diabetic Kidney Disease. Sergi Clotet, et al. Mol Cell Proteomics. 2017 Mar;16(3):368-385. PMC5341000, F10
Candidate Homo sapiens genes, from OCR of the figure and alias matching: GPI, HADHA, SET

Caption: Proposed scheme for the role of male sex on energy metabolism in the diabetic kidney. By integrating our proteomic findings with previous transcriptomics data using bioinformatics tools, and supported by the corresponding in vitro and in vivo validation studies, we propose a model of interconnected enzymes, metabolites, biological processes, and pathophysiological events increased by male sex hormones and diabetes within the renal tubule. Red arrows indicate effects of DHT or male sex relevant to diabetes and demonstrated in the present study. Gray arrows depict hypothetical connections that have not been investigated in the present work. Green boxes indicate validated proteins in our study. Gray and blue boxes indicate significantly enriched biological processes and cellular components in our gene ontology analysis, respectively. Yellow boxes indicate processes that emerged from our functional enrichment analysis. Orange boxes indicate physiological events triggered by impaired energy metabolism observed in DKD and accentuated by androgens in the present study. FFA, free fatty acids; α-KG, alpha-ketoglutarate; OAA, oxaloacetate; HBP, hexosamine biosynthetic pathway: FAO, fatty acid beta-oxidation.
